Malondialdehyde
Sus scrofa, Comparative Toxicogenomics Database, MeSH D008315

Interactions in context:
- CAT protein inhibits the reaction [4-xylene results in increased secretion of Malondialdehyde] (PMID 12781212)
- CAT protein inhibits the reaction [Toluene results in increased secretion of Malondialdehyde] (PMID 12781212)

Effects on cell and tissue processes:
- 3-methyladenine affects the reaction [MYD88 protein affects the reaction [[Paraquat results in increased detection of oxidative stress] which results in increased abundance of Malondialdehyde]], in Intestine, Small, Enterocytes, Cell Line (PMID 34811946)
- Betaine inhibits the reaction [[Glyphosate results in increased detection of oxidative stress] which results in increased abundance of Malondialdehyde], in Jejunum (PMID 36584959)
- [bisphenol A results in increased detection of oxidative stress] which results in increased abundance of Malondialdehyde, in Serum (PMID 37999554)
- [bisphenol A results in increased detection of oxidative stress] which results in increased abundance of Malondialdehyde, in Jejunum (PMID 37999554)
- [bisphenol A results in increased detection of oxidative stress] which results in increased abundance of Malondialdehyde, in Colon, Epithelial Cells, Cell Line (PMID 37108405)
- Cysteine inhibits the reaction [[bisphenol A results in increased detection of oxidative stress] which results in increased abundance of Malondialdehyde], in Serum (PMID 37999554)
- Cysteine inhibits the reaction [[bisphenol A results in increased detection of oxidative stress] which results in increased abundance of Malondialdehyde], in Jejunum (PMID 37999554)
- [deoxynivalenol affects detection of oxidative stress] which results in increased abundance of Malondialdehyde, in Jejunum, Epithelial Cells, Cell Line (PMID 37120089)
- Glutathione inhibits the reaction [[Paraquat results in increased detection of oxidative stress] which results in increased abundance of Malondialdehyde], in Serum (PMID 36615853)
- [Glyphosate results in increased detection of oxidative stress] which results in increased abundance of Malondialdehyde, in Jejunum (PMID 36584959)
- Melatonin inhibits the reaction [[deoxynivalenol affects detection of oxidative stress] which results in increased abundance of Malondialdehyde], in Jejunum, Epithelial Cells, Cell Line (PMID 37120089)
- MYD88 protein affects the reaction [[Paraquat results in increased detection of oxidative stress] which results in increased abundance of Malondialdehyde], in Intestine, Small, Enterocytes, Cell Line (PMID 34811946)
- [Paraquat results in increased detection of oxidative stress] which results in increased abundance of Malondialdehyde, in Serum (PMID 36615853)
- [Paraquat results in increased detection of oxidative stress] which results in increased abundance of Malondialdehyde, in Intestine, Small, Enterocytes, Cell Line (PMID 34811946)
- Sodium Selenite inhibits the reaction [[bisphenol A results in increased detection of oxidative stress] which results in increased abundance of Malondialdehyde], in Colon, Epithelial Cells, Cell Line (PMID 37108405)
- [[Cadmium Chloride results in increased abundance of Cadmium] which affects lipid catabolic process] which results in increased abundance of Malondialdehyde, in Mesentery, Lymph Nodes (PMID 33493553)
- [[Cadmium Chloride results in increased abundance of Cadmium] which affects lipid catabolic process] which results in increased abundance of Malondialdehyde, in Groin, Lymph Nodes (PMID 33493553)
- [[Cadmium Chloride results in increased abundance of Cadmium] which affects lipid catabolic process] which results in increased abundance of Malondialdehyde, in Submandibular Gland, Lymph Nodes (PMID 33493553)
- [[Cadmium Chloride results in increased abundance of Cadmium] which affects lipid catabolic process] which results in increased abundance of Malondialdehyde, in Adrenal Glands (PMID 34416349)
- [deoxynivalenol affects lipid catabolic process] which results in increased abundance of Malondialdehyde, in Spleen, Lymphocytes, Cells, Cultured (PMID 32302720)
- [Folic Acid affects lipid catabolic process] which results in decreased abundance of Malondialdehyde, in Liver (PMID 22889112)
- [Glyphosate affects lipid catabolic process] which results in increased abundance of Malondialdehyde, in Duodenum (PMID 31677563)
- [Zearalenone results in increased lipid catabolic process] which results in increased abundance of Malondialdehyde, in Ileum (PMID 31760079)
- [Zearalenone results in increased lipid catabolic process] which results in increased abundance of Malondialdehyde, in Lymph Nodes (PMID 31760079)
- 3-(2,4-dichloro-5-methoxyphenyl)-2-sulfanyl-4(3H)-quinazolinone inhibits the reaction [[Diquat results in increased lipid oxidation] which results in increased abundance of Malondialdehyde], in Intestines, Cell Line (PMID 38567716)
- [Ammonia results in increased lipid oxidation] which results in increased abundance of Malondialdehyde, in Kidney (PMID 34389318)
- [Betaine co-treated with Folic Acid co-treated with Choline co-treated with Vitamin B 12] inhibits the reaction [[bisphenol A results in increased lipid oxidation] which results in increased abundance of Malondialdehyde], in Blood (PMID 29129240)
- [Betaine co-treated with Folic Acid co-treated with Choline co-treated with Vitamin B 12] inhibits the reaction [[bisphenol A results in increased lipid oxidation] which results in increased abundance of Malondialdehyde], in Liver (PMID 29129240)
- [bisphenol A results in increased lipid oxidation] which results in increased abundance of Malondialdehyde, in Liver (PMID 29129240)
- [bisphenol A results in increased lipid oxidation] which results in increased abundance of Malondialdehyde, in Blood (PMID 29129240)
- [bisphenol A results in increased lipid oxidation] which results in increased abundance of Malondialdehyde, in Chorioallantoic Membrane (PMID 29129240)
- [Cadmium results in increased lipid oxidation] which results in increased abundance of Malondialdehyde, in Liver (PMID 33444879)
- [Cadmium results in increased lipid oxidation] which results in increased abundance of Malondialdehyde, in Testis (PMID 39630331)
- Carbonyl Cyanide m-Chlorophenyl Hydrazone promotes the reaction [[Diquat results in increased lipid oxidation] which results in increased abundance of Malondialdehyde], in Intestines, Cell Line (PMID 38567716)
- [Diquat results in increased lipid oxidation] which results in increased abundance of Malondialdehyde, in Serum (PMID 32280687, 38567716)
- [Diquat results in increased lipid oxidation] which results in increased abundance of Malondialdehyde, in Intestines, Cell Line (PMID 38567716)
- evodiamine inhibits the reaction [[T-2 Toxin results in increased lipid oxidation] which results in increased abundance of Malondialdehyde], in Jejunum, Cell Line (PMID 39305878)
- fumonisin B1 promotes the reaction [[ochratoxin A results in increased lipid oxidation] which results in increased abundance of Malondialdehyde], in Kidney, Cell Line (PMID 33905761)
- [fumonisin B1 results in increased lipid oxidation] which results in increased abundance of Malondialdehyde, in Kidney, Cell Line (PMID 33905761)
- [Malathion results in increased lipid oxidation] which results in increased abundance of Malondialdehyde, in Oocytes (PMID 31535366)
- Melatonin inhibits the reaction [[Malathion results in increased lipid oxidation] which results in increased abundance of Malondialdehyde], in Oocytes (PMID 31535366)
- ochratoxin A promotes the reaction [[fumonisin B1 results in increased lipid oxidation] which results in increased abundance of Malondialdehyde], in Kidney, Cell Line (PMID 33905761)
- [ochratoxin A results in increased lipid oxidation] which results in increased abundance of Malondialdehyde, in Kidney, Cell Line (PMID 33905761)
- [quinocetone results in increased lipid oxidation] which results in increased abundance of Malondialdehyde, in Adrenal Cortex, Cells, Cultured (PMID 26296292)
- [T-2 Toxin results in increased lipid oxidation] which results in increased abundance of Malondialdehyde, in Kidney, Epithelial Cells, Cell Line (PMID 34637808)
- [T-2 Toxin results in increased lipid oxidation] which results in increased abundance of Malondialdehyde, in Jejunum, Cell Line (PMID 39305878)
